Relations of Homo sapiens PYGO2 in PhosphoSitePlus, through Pathway Commons

PYGO2 has its phosphorylation controlled by AKT1 [PMID 26170450].